Alclofenac Predicted Metabolism Pathway new (PW175964)

Organism: Homo sapiens
Category: Metabolic

Proteins:
Cytochrome P450 3A4 (CYP3A4, P08684)

Compounds and other labels in the diagram:
Liver

Summary:
Metabolites of Alclofenac are predicted with biotransformer.

References:
PMID 35536252